Pathway figure: TUNING IMMUNE TOLERANCE WITH VASOACTIVE INTESTINAL PEPTIDE: A NEW THERAPEUTIC APPROACH FOR IMMUNE DISORDERS
Paper: TUNING IMMUNE TOLERANCE WITH VASOACTIVE INTESTINAL PEPTIDE: A NEW THERAPEUTIC APPROACH FOR IMMUNE DISORDERS. DAVID POZO, et al. Peptides. ;28(9):1833-1846. PMC2071927, Figure 2
Text mining of the figure suggests these Homo sapiens genes: VIP, IFNG, CD14, TLR4, JAK1, JAK2, STAT1, IRF1, JUNB, TBP, ELK1

Caption: The binding of an inflammatory stimulus, such as the bacterial endotoxin lipopolysaccharide (LPS), to the membrane-bound CD14-toll like receptor (TLR) complex in inflammatory cells (i.e., macrophage, microglia and dendritic cells) results in the stimulation of two different pathways involved in the transcription activation of several inflammatory mediators: nuclear factor-κB (NFκB) and a mitogen-activated protein kinase (MAPK) cascade. In unstimulated cells, NFκB is sequestered in the cytosol by its inhibitor IκB. Cellular stimulation results in IκB phosphorylation by a specific kinase (IKK), triggering IκB ubiquitination, and proteosomal degradation, releasing NFκB to translocate to the nucleus where it binds to specific κB promoter elements. Interaction between NFκB and coactivators such as the cAMP-response element binding protein (CREB)-binding protein (CBP) is required for maximal transactivation. Such coactivators bridge various transcriptional activators and components of the basal transcriptional machinery. Meanwhile, the activation of MAPK kinase kinase 1 (MEKK1) activates different MAPKs, leading to the phosphorylation/activation of cJun by Jun kinase (JNK), of TATA-box-binding protein (TBP) by p38MAPK, and of Elk1 by extracellular signal-regulated kinase (ERK1/2). cJun, which together with cFos comprise the activator protein-1 (AP1), which acts to transactivate various inflammatory genes through its binding to AP1 sites and cAMP-response elements (CRE). TBP participates in the initiation of transcription by recruiting the basal transcriptional machinery and various transcription factors through its binding to TATA-box sequences. On the other hand, the binding of IFNγ to its receptor initiates the phosphorylation/activation of the Janus kinases Jak1/Jak2, resulting in the generation of the phosphorylated signal transducer and activator of transcription-1 (STAT1) dimers, their translocation to the nucleus and the expression of the IFN regulatory factor-1 (IRF-1) which in turn transactivates multiple effector genes. The binding of VIP to VPAC1 increases cyclic AMP (cAMP), activates protein kinase A (PKA) and inhibits IKK, stabilizing the inhibitor IκB and preventing nuclear translocation of NFκB p50/p65 complex (1). In addition, PKA activation induces the phosphorylation of CREB which, due to its high affinity for the coactivator CBP, prevents the association of CBP with p65 (2). Furthermore, PKA activation inhibits MEKK1 activation, and the subsequent activation of p38MAPK and TBP (3). Non-phosphorylated TBP lacks the ability to bind to the TATA box, and to form an active transactivating complex with CBP and NFκB, resulting in inefficient recruitment of the RNA polymerase II, which further weakens transcription. Inhibition of MEKK1 also deactivates JNK and cJun phosphorylation (4). In addition, PKA induces the expression of JunB, which can inactivate the transcriptional AP1 complex via displacement of of c-Jun with JunB or CREB. PKA activation can also inhibit both NFκB and MAPK pathways by downregulating TLR and CD14 expression (5). Finally, PKA signaling inhibits Jak-STAT1 pathway and subsequent induction of IRF1 (6). The end result is that the complex of transcriptional transactivators, which were recruited to the promoters of several inflammatory mediators (tumor-necrosis factor-α (TNFα) is shown as an example) in response to the signaling via the TLR4 receptor, is significantly disrupted by neuropeptide treatment (compare profile A with profile B). Arrows indicate a stimulatory effect. Back-crossed lines indicate an inhibitory effect.
